Transport Extracellular in Lactococcus lactis
Subsystem of OptFlux repository model iNF518, a genome-scale metabolic model of Lactococcus lactis. It holds 2 reactions and 6 genes.

1. Galactitol transport via PEPPyr PTS (GALTpts)
   Galactitol [extracellular] + Phosphoenolpyruvate [cytoplasm] -> Galactitol 1 phosphate [cytoplasm] + Pyruvate [cytoplasm]
   Genes: llmg_0126 and llmg_0127

2. spermidine transport via ABC system (SPMDabc), EC 3.6.3.31
   ATP [cytoplasm] + H2O [cytoplasm] + Spermidine [extracellular] -> ADP [cytoplasm] + H [cytoplasm] + Phosphate [cytoplasm] + Spermidine [cytoplasm]
   Genes: llmg_1328 and llmg_1327 and llmg_1326 and llmg_1325

Genes: llmg_0126, llmg_0127, llmg_1328, llmg_1327, llmg_1326, llmg_1325